Chorismate biosynthesis in Salinispora tropica (strain ATCC BAA-916 / DSM 44818 / JCM 13857 / NBRC 105044 / CNB-440)

Class: Metabolic intermediate biosynthesis

Sub-pathway: chorismate from D-erythrose 4-phosphate and phosphoenolpyruvate
Step 3 of 7: 3-dehydroquinate dehydratase, gene aroQ (Strop_1848), UniProt A4X610, EC 4.2.1.10
  3-dehydroquinate = 3-dehydroshikimate + H2O [RHEA:21096]
  Evidence for the pathway: by sequence model
Step 5 of 7: Shikimate kinase, gene aroK (Strop_1846), UniProt A4X608, EC 2.7.1.71
  shikimate + ATP = 3-phosphoshikimate + ADP + H(+) [RHEA:13121]
  Cofactors: Mg(2+)
  Location: Cytoplasm
  Function: Catalyzes the specific phosphorylation of the 3-hydroxyl group of shikimic acid using ATP as a cosubstrate.
  Evidence for the pathway: by sequence model
Step 7 of 7: Chorismate synthase, gene aroC (Strop_1845), UniProt A4X607, EC 4.2.3.5
  5-O-(1-carboxyvinyl)-3-phosphoshikimate = chorismate + phosphate [RHEA:21020]
  Cofactors: FMNH2
  Function: Catalyzes the anti-1,4-elimination of the C-3 phosphate and the C-6 proR hydrogen from 5-enolpyruvylshikimate-3-phosphate (EPSP) to yield chorismate, which is the branch point compound that serves as the starting substrate for the three terminal pathways of aromatic amino acid biosynthesis. This reaction introduces a second double bond into the aromatic ring system.
  Evidence for the pathway: by sequence model
